L-tryptophan biosynthesis in Mycobacterium bovis (strain ATCC BAA-935 / AF2122/97)

Class: Amino-acid biosynthesis

Sub-pathway: L-tryptophan from chorismate
Step 1 of 5: Anthranilate synthase component 1, gene trpE (BQ2027_MB1635), UniProt P67002, EC 4.1.3.27
  chorismate + L-glutamine = anthranilate + pyruvate + L-glutamate + H(+) [RHEA:21732]
  Cofactors: Mg(2+)
  Regulation: Feedback inhibited by tryptophan.
Step 2 of 5: Anthranilate phosphoribosyltransferase, gene trpD (BQ2027_MB2215C), UniProt P66993, EC 2.4.2.18
  N-(5-phospho-beta-D-ribosyl)anthranilate + diphosphate = 5-phospho-alpha-D-ribose 1-diphosphate + anthranilate [RHEA:11768]
  Cofactors: Mg(2+)
  Evidence for the pathway: by sequence model
Step 3 of 5: Phosphoribosyl isomerase A, gene priA (BQ2027_MB1629), UniProt P60579, EC 5.3.1.16, 5.3.1.24
  1-(5-phospho-beta-D-ribosyl)-5-[(5-phospho-beta-D-ribosylamino)methylideneamino]imidazole-4-carboxamide = 5-[(5-phospho-1-deoxy-D-ribulos-1-ylimino)methylamino]-1-(5-phospho-beta-D-ribosyl)imidazole-4-carboxamide [RHEA:15469]
  N-(5-phospho-beta-D-ribosyl)anthranilate = 1-(2-carboxyphenylamino)-1-deoxy-D-ribulose 5-phosphate [RHEA:21540]
  Location: Cytoplasm
  Function: Involved in both the histidine and tryptophan biosynthetic pathways.
Step 4 of 5: Indole-3-glycerol phosphate synthase, gene trpC (BQ2027_MB1637), UniProt P0A633, EC 4.1.1.48
  1-(2-carboxyphenylamino)-1-deoxy-D-ribulose 5-phosphate + H(+) = (1S,2R)-1-C-(indol-3-yl)glycerol 3-phosphate + CO2 + H2O [RHEA:23476]
Step 5 of 5: Tryptophan synthase alpha chain, gene trpA (BQ2027_MB1639), UniProt P66981, EC 4.2.1.20
  (1S,2R)-1-C-(indol-3-yl)glycerol 3-phosphate + L-serine = D-glyceraldehyde 3-phosphate + L-tryptophan + H2O [RHEA:10532]
  Function: The alpha subunit is responsible for the aldol cleavage of indoleglycerol phosphate to indole and glyceraldehyde 3-phosphate.
  Evidence for the pathway: by sequence model
Step 5 of 5: Tryptophan synthase beta chain, gene trpB (BQ2027_MB1638), UniProt P66985, EC 4.2.1.20
  (1S,2R)-1-C-(indol-3-yl)glycerol 3-phosphate + L-serine = D-glyceraldehyde 3-phosphate + L-tryptophan + H2O [RHEA:10532]
  Cofactors: pyridoxal 5'-phosphate
